# HTH-type transcriptional regulator GalR (galR, b2837, UniProt P03024)

Organism: Escherichia coli K-12 MG1655
General function: transcription, DNA-templated
Specific function: Repressor of the galactose operon. Binds galactose as an inducer.

## Gene Ontology
Function: DNA binding; galactose metabolic process; identical protein binding; regulation of transcription, DNA-templated; sequence-specific DNA binding transcription factor activity; transcription, DNA-templated